Valine biosynthesis
Source: PANTHER, through Pathway Commons. Organism: Homo sapiens.
Genes (3): BCAT1, BCAT2, ILVBL
Small molecules (5): 2-acetyllactic acid; 2-oxoglutarate(2-); L-valine; glutamate(2-); pyruvate
The pairs below are inferred automatically from reactions and complexes. Any citations are for those, not for the pair itself.

Binary relations derived from the pathway's reactions:
pyruvate is consumed under control of ILVBL.
glutamate(2-) is consumed under control of BCAT1, BCAT2.
pyruvate is used to produce 2-acetyllactic acid.
glutamate(2-) is used to produce 2-oxoglutarate(2-), L-valine.
Each of BCAT1, BCAT2 controls production of 2-oxoglutarate(2-), L-valine [PMID 6933702, 9165094].
ILVBL controls production of 2-acetyllactic acid.